Reaction: choloyl-CoA + deoxycholate = deoxycholoyl-CoA + cholate
Mass and charge balanced.
Compounds:
- choloyl-CoA (MNXM1104082; chebi:57373), C45H70N7O20P3S, charge -4, SMILES C[C@H](CCC(=O)SCCNC(=O)CCNC(=O)[C@H](O)C(C)(C)COP(=O)([O-])OP(=O)([O-])OC[C@H]1O[C@@H](N2C=NC3=C2N=CN=C3N)[C@H](O)[C@@H]1OP(=O)([O-])[O-])[C@H]1CC[C@H]2[C@@H]3[C@H](O)C[C@@H]4C[C@H](O)CC[C@]4(C)[C@H]3C[C@H](O)[C@]12C
- deoxycholate (MNXM738432; chebi:23614), C24H39O4, charge -1, SMILES C[C@H](CCC(=O)[O-])[C@H]1CC[C@H]2[C@@H]3CC[C@@H]4C[C@H](O)CC[C@]4(C)[C@H]3C[C@H](O)[C@]12C
- deoxycholoyl-CoA (MNXM1104465; chebi:58810), C45H70N7O19P3S, charge -4, SMILES C[C@H](CCC(=O)SCCNC(=O)CCNC(=O)[C@H](O)C(C)(C)COP(=O)([O-])OP(=O)([O-])OC[C@H]1O[C@@H](N2C=NC3=C2N=CN=C3N)[C@H](O)[C@@H]1OP(=O)([O-])[O-])[C@H]1CC[C@H]2[C@@H]3CC[C@@H]4C[C@H](O)CC[C@]4(C)[C@H]3C[C@H](O)[C@]12C
- cholate (MNXM1371683; chebi:29747), C24H39O5, charge -1, SMILES C[C@H](CCC(=O)[O-])[C@H]1CC[C@H]2[C@@H]3[C@H](O)C[C@@H]4C[C@H](O)CC[C@]4(C)[C@H]3C[C@H](O)[C@]12C

The same reaction in each source database:
- KEGG: Deoxycholoyl-CoA + Cholic acid <=> Deoxycholic acid + Choloyl-CoA
- MetaCyc: deoxycholoyl-CoA + cholate => deoxycholate + choloyl-CoA
- Rhea: deoxycholoyl-CoA + cholate = choloyl-CoA + deoxycholate

Names: deoxycholoyl-CoA:cholate CoA-transferase; bile acid CoA-transferase
EC numbers: 2.8.3.25 (bile acid CoA-transferase)
Source identifiers: KEGG R07295, MetaCyc RXN-15366, Rhea 49436
MetaNetX MNXR110970
